cytochrome c oxidase subunit 6a
KEGG ortholog K02266
Symbol: COX6A

Pathways:
  Oxidative phosphorylation (map00190)
  Metabolic pathways (map01100)
  Cardiac muscle contraction (map04260)
  Thermogenesis (map04714)
  Non-alcoholic fatty liver disease (map04932)
  Alzheimer disease (map05010)
  Parkinson disease (map05012)
  Amyotrophic lateral sclerosis (map05014)
  Huntington disease (map05016)
  Prion disease (map05020)
  Pathways of neurodegeneration - multiple diseases (map05022)
  Chemical carcinogenesis - reactive oxygen species (map05208)
  Diabetic cardiomyopathy (map05415)

Modules:
  Cytochrome c oxidase (M00154)

Diseases:
  Charcot-Marie-Tooth disease (H00264)
  Cytochrome c oxidase (COX) deficiency (H01368)

Genes in model organisms:
  Homo sapiens (human): COX6A1, COX6A2
  Mus musculus (house mouse): Cox6a1, Cox6a2
  Drosophila melanogaster (fruit fly): COX6AL2, levy, COX6AL
  Caenorhabditis elegans (nematode): cox-6A
  Saccharomyces cerevisiae (budding yeast): COX13
  Arabidopsis thaliana (thale cress): AT4G37830
  Rattus norvegicus (rat): Cox6a2, Cox6a1
  Danio rerio (zebrafish): cox6a1, cox6a2
  Schizosaccharomyces pombe (fission yeast): cox13
  Oryza sativa japonica (Japanese rice): 4334266

Cross-references:
  TC: 3.D.4.11 3.D.4.8

References:
  Fabrizi GM et al. Differential expression of genes specifying two isoforms of subunit VIa of human cytochrome c oxidase. Gene 119:307-12 (1992) PMID:1327966
